Causal activity model. Organism: Mus musculus.

1. activity of Crnde [mutant phenotype: PMID 31841203]
   is causally upstream of or within step 2 (toll-like receptor 3 signaling pathway) [mutant phenotype: PMID 31841203]
2. toll-like receptor 3 signaling pathway
   happens during: response to wounding (occurs in kidney cell) [PMID 31841203]
3. activity of Crnde [mutant phenotype: PMID 31841203]
   is causally upstream of or within step 4 (canonical NF-kappaB signal transduction) [mutant phenotype: PMID 31841203]
4. canonical NF-kappaB signal transduction
   happens during: response to wounding (occurs in kidney cell) [PMID 31841203]
5. activity of Crnde [mutant phenotype: PMID 31841203]
   is causally upstream of or within response to lipopolysaccharide [mutant phenotype: PMID 31841203]
6. activity of Crnde [mutant phenotype: PMID 31841203]
   is causally upstream of or within step 7 (urea metabolic process) [mutant phenotype: PMID 31841203]
7. urea metabolic process
   happens during: response to lipopolysaccharide [PMID 31841203]
   occurs in: blood [PMID 31841203]
8. activity of Crnde [mutant phenotype: PMID 31841203]
   is causally upstream of or within step 9 (creatinine metabolic process) [mutant phenotype: PMID 31841203]
9. creatinine metabolic process
   happens during: response to lipopolysaccharide [PMID 31841203]
10. activity of Crnde [mutant phenotype: PMID 31841203]
   is causally upstream of or within step 11 (apoptotic process) [mutant phenotype: PMID 31841203]
11. apoptotic process
   happens during: response to lipopolysaccharide [PMID 31841203]
   occurs in: kidney cell [PMID 31841203]
12. activity of Crnde [mutant phenotype: PMID 31841203]
   is causally upstream of or within step 13 (gene expression) [mutant phenotype: PMID 31841203]
13. gene expression
   happens during: response to lipopolysaccharide [PMID 31841203]

Gene products: Crnde

Model: Crnde mouse PMID:31841203